Pathway figure: Schematic presentation indicating distinct mitochondrial stress mediated IFN-I production and its distinct contribution to disease progression in chronic patients with genotype C infections between rt269L and rt269I
Paper: rt269I Type of Hepatitis B Virus (HBV) Leads to HBV e Antigen Negative Infections and Liver Disease Progression via Mitochondrial Stress Mediated Type I Interferon Production in Chronic Patients With Genotype C Infections. So-Young Lee, et al. Front Immunol. 2019;10:1735. PMC6677150, F7

Caption: Schematic presentation indicating distinct mitochondrial stress mediated IFN-I production and its distinct contribution to disease progression in chronic patients with genotype C infections between rt269L and rt269I. In contrast to rt269L, rt269I infection in genotype C induced mitochondrial ROS production, which led to an increased release of oxidized DNA into the cytosols of the infected hepatocytes. Sensing the oxidized DNA exposed to cytosol via the cGAS-STING pathway could lead to IFN-I production. Enhanced INF-I production in rt269I could exert several biological activities. First, it can lead to the increased inhibition of HBV replication via the inhibition of capsid formation by HO-1 production. Second, IFN-I mediated enhanced expression of APOBEC3G and iNOS can lead to HBeAg negative infection and liver disease progression via frequent generation of preC mutations at 1896 (G to A). Thus, rt269L can contribute to HBeAg negative infection and disease progression in chronic patients infected with genotype C via mitochondrial stress mediated enhanced INF-I production.
